An enzyme

The enzyme described above: Transferred to 3.4.22.32 and 3.4.22.33
EC 3.4.22.4
Class: Hydrolases > Acting on peptide bonds (peptidases) > Cysteine endopeptidases

Comment:
- Transferred entry: bromelain (stem). Now EC 3.4.22.32 (stem bromelain) and EC 3.4.22.33 (fruit bromelain)

History:
- EC 3.4.22.4 created 1972, deleted 1992 [EC 3.4.22.5 created 1972, incorporated 1978]
